Organism: Cereibacter sphaeroides (Rhodobacter sphaeroides)

Member: Acyl carrier protein, gene acpP, UniProt P12784
  Location: Cytoplasm
  Function: Carrier of the growing fatty acid chain in fatty acid biosynthesis.
  Evidence for the pathway: by sequence model

Pathway: fatty acid biosynthesis (lipid metabolism) in Cereibacter sphaeroides (Rhodobacter sphaeroides).
